Itgb2: innate immunity interactions
Curated in InnateDB. Organism: Mus musculus.

- Ly6g physically associates with Itgb2 (physical association). anti bait coimmunoprecipitation, mature neutrophil, bone marrow, PMID 22661700